EC 6.3.2.6: phosphoribosylaminoimidazolesuccinocarboxamide synthase (BRENDA) (part 1 of 2)
Reaction: ATP + 5-amino-1-(5-phospho-D-ribosyl)imidazole-4-carboxylate + L-aspartate = ADP + phosphate + (S)-2-[5-amino-1-(5-phospho-D-ribosyl)imidazole-4-carboxamido]succinate
Class: Ligases > Forming carbon-nitrogen bonds > Acid—amino-acid ligases (peptide synthases)
Synonyms: More, Synthetase, phosphoribosylaminoimidazolesuccinocarboxamide, Phosphoribosylaminoimidazolesuccinocarboxamide synthetase, N-(5-Amino-1-ribosyl-4-imidazolylcarbonyl)-L-aspartic acid 5´-phosphate synthetase, Succino-AICAR synthetase, SAICAR synthetase, 5-Aminoimidazole-4-N-succinocarboxamide ribonucleotide synthetase, ATPase, VEG286A, Vegetative protein 286A, AIRc-SAICARs, ade5, SAICAR synthase, PurC, PurC gene product, phosphoribosylaminoimidazole succinocarboxamide synthetase, PAICS, PurCE, phosphoribosylaminoimidazole-succinocarboxamide synthetase, PH0239 protein, MjSS, PhSS, 4-(N-succinylcarboxamide)-5-aminoimidazole ribonucleotide synthetase, PH0239, phosphoribosylaminoimidazole-succinocarboxamide synthase, CCM_04437, spPurC, 4-(N-succino)-5-aminoimidazole-4-carboxamide ribonucleotide synthetase, BaPurC
BRENDA pathways: purine metabolism
KEGG pathways: Biosynthesis of secondary metabolites; Purine metabolism
MetaCyc pathways: inosine-5'-phosphate biosynthesis I; inosine-5'-phosphate biosynthesis II; inosine-5'-phosphate biosynthesis III

Ebbole, D.J.; Zalkin, H. Cloning and characterization of a 12-gene cluster from Bacillus subtilis encoding nine enzymes for de novo purine nucleotide synthesis (1987), J. Biol. Chem., 262, 8274-8287.
Organisms: Bacillus subtilis
Natural substrates and products: ATP + 1-(5'-phosphoribosyl)-5-amino-4-carboxyimidazole + L-Asp -> ? (one of the enzymes of the series involved in the biosynthesis of the purine nucleotides de novo)
Substrates and products: ATP + 1-(5'-phosphoribosyl)-5-amino-4-carboxyimidazole + L-Asp -> ADP + phosphate + 1-(5'-phosphoribosyl)-5-amino-4-(N-succinocarboxamide)-imidazole
Subunits: x * 27431, calculation from nucleotide sequence
Molecular weight: 27431 Da (x * 27431, calculation from nucleotide sequence)
Cloning: cloning of a 12-gene cluster encoding 9 enzymes for de novo purine nucleotide synthesis

Parker, J. Identification of the purC gene product of Escherichia coli (1984), J. Bacteriol., 157, 712-717.
Organisms: Escherichia coli
Substrates and products: ATP + 1-(5'-phosphoribosyl)-5-amino-4-carboxyimidazole + L-Asp -> ADP + phosphate + 1-(5'-phosphoribosyl)-5-amino-4-(N-succinocarboxamide)-imidazole
Subunits: x * 27000, SDS-PAGE
Molecular weight: 27000 Da (x * 27000, SDS-PAGE)
Cloning: cloned in a high-copy-number plasmid

Buchanan, J.M.; Lukens, L.N.; Miller, R.W. N-(5-Amino-1-ribosyl-4-imidazolylcarbonyl)-L-aspartic acid 5¦-phosphate synthetase (1978), Methods Enzymol., 51, 186-193.
Organisms: Gallus gallus
Natural substrates and products: ATP + 1-(5'-phosphoribosyl)-5-amino-4-carboxyimidazole + L-Asp -> ? (one of the enzymes of the series involved in the biosynthesis of the purine nucleotides de novo)
Substrates and products: ATP + 1-(5'-phosphoribosyl)-5-amino-4-carboxyimidazole + L-Asp -> ADP + phosphate + 1-(5'-phosphoribosyl)-5-amino-4-(N-succinocarboxamide)-imidazole (r); ATP + 1-(5'-phosphoribosyl)-5-amino-4-carboxyimidazole + L-Asp -> ADP + phosphate + 1-(5'-phosphoribosyl)-5-amino-4-(N-succinocarboxamide)-imidazole (in the reverse reaction phosphate can be replaced by arsenate); ATP + 1-(5'-phosphoribosyl)-5-amino-4-carboxyimidazole + L-Asp -> ADP + phosphate + 1-(5'-phosphoribosyl)-5-amino-4-(N-succinocarboxamide)-imidazole (in the reverse reaction ADP cannot be replaced by any of the other nucleoside diphosphates)
Metals and ions: Co2+ (can replace Mg2+, maximal activation at 0.04 mM); Mg2+ (at 0.05 mM ADP, Mg2+ saturation is reached at 2-3 mM); Mn2+ (can replace Mg2+, maximal activation at 0.06 mM)
Source tissue: liver
Storage: -20°C, concentrated enzyme, above 1 mg/ml, stable

Hilton Patey, C.A.; Shaw, G. Purification and properties of an enzyme duet, phosphoribosylaminoimidazole carboxylase and phosphoribosylaminoimidazolesuccinocarboxamide synthetase, involved in the biosynthesis of purine nucleotides de novo (1973), Biochem. J., 135, 543-545.
Organisms: Gallus gallus
Natural substrates and products: ATP + 1-(5'-phosphoribosyl)-5-amino-4-carboxyimidazole + L-Asp -> ? (one of the enzymes of the series involved in the biosynthesis of the purine nucleotides de novo)
Substrates and products: ATP + 1-(5'-phosphoribosyl)-5-amino-4-carboxyimidazole + L-Asp -> ADP + phosphate + 1-(5'-phosphoribosyl)-5-amino-4-(N-succinocarboxamide)-imidazole
Inhibitors (-): PCMB
Source tissue: liver
Subunits: x * 52000, SDS-PAGE
Molecular weight: 52000 Da (x * 52000, SDS-PAGE); 350000 Da (gel filtration)
Purification: copurification of EC 4.1.1.21/EC 6.3.2.6

Tiedeman, A.A.; DeMarini, D.J.; Parker, J.; Smith, J.M. DNA sequence of the purC gene encoding 5¦-phosphoribosyl-5-aminoimidazole-4-N-succinocarboxamide synthetase and organization of the dapA-purC region of Escherichia coli K-12 (1990), J. Bacteriol., 172, 6035-6041.
Organisms: Escherichia coli
Protein: K-12
Substrates and products: ATP + 1-(5'-phosphoribosyl)-5-amino-4-carboxyimidazole + L-Asp -> ADP + phosphate + 1-(5'-phosphoribosyl)-5-amino-4-(N-succinocarboxamide)-imidazole
Subunits: x * 26998, calculation from nucleotide sequence
Molecular weight: 26998 Da (x * 26998, calculation from nucleotide sequence)

Chen, Z.D.; Dixon, J.E.; Zalkin, H. Cloning of a chicken liver cDNA encoding 5-aminoimidazole ribonucleotide carboxylase and 5-aminoimidazole-4-N-succinocarboxamide ribonucleotide synthetase by functional complementation of Escherichia coli pur mutants (1990), Proc. Natl. Acad. Sci. USA, 87, 3097-3101.
Organisms: Gallus gallus
Natural substrates and products: ATP + 1-(5'-phosphoribosyl)-5-amino-4-carboxyimidazole + L-Asp -> ? (one of the enzymes of the series involved in the biosynthesis of the purine nucleotides de novo)
Substrates and products: ATP + 1-(5'-phosphoribosyl)-5-amino-4-carboxyimidazole + L-Asp -> ADP + phosphate + 1-(5'-phosphoribosyl)-5-amino-4-(N-succinocarboxamide)-imidazole
Source tissue: liver
Cloning: bifunctional enzyme 5-aminoimidazole ribonucleotide carboxylase/5-aminoimidazole-4-N-succinocarboxamide ribonucleotide synthetase

Humble, R.W.; Mackenzie, G.; Shaw, G. Rapid purification of a bifunctional protein complex possessing phosphoribosylaminoimidazole carboxylase (EC 4.1.1.21) and phosphoribosylaminoimidazolesuccinocarboxamide synthetase (1991), Adv. Exp. Med. Biol., 309B, 223-227.
Organisms: Ovis aries
Substrates and products: ATP + 1-(5'-phosphoribosyl)-5-amino-4-carboxyimidazole + L-Asp -> ADP + phosphate + 1-(5'-phosphoribosyl)-5-amino-4-(N-succinocarboxamide)-imidazole
Metals and ions: Mg2+ (required)
Specific activity: 11.06 µmol/min/mg
Molecular weight: 96000 Da (gradient gel electrophoresis of the native protein); 420000 Da (gel filtration)
pH stability: 7.4-8 (narrow stability profile with maximal stability at pH 7.6)
Stability: DTT is essential in maintaining the stability, in absence of DTT the activity is completely lost within two hours of extraction; the ionic strength required to maintain enzyme activity is 0.1 M Tris HCl, at pH 7.8
Purification: copurification of the bifunctional protein complex possessing phosphoribosylaminoimidazole carboxylase (EC 4.1.1.21) and phosphoribosylaminoimidazolesuccinocarboxamide synthetase (EC 6.3.2.6)

Grebenko, A.I.; Levdikov, V.M.; Barynin, V.V.; Melik-Adamyan, W.R. Crystallization and preliminary X-ray investigation of phosphoribosylaminoimidazolesuccinocarboxamide synthase from the yeast Saccharomyces cerevisiae (1992), J. Mol. Biol., 228, 298-299.
Organisms: Saccharomyces cerevisiae
Substrates and products: ATP + 1-(5'-phosphoribosyl)-5-amino-4-carboxyimidazole + L-Asp -> ADP + phosphate + 1-(5'-phosphoribosyl)-5-amino-4-(N-succinocarboxamide)-imidazole
Subunits: x * 35500, calculation from crystallographic data and X-ray diffraction
Molecular weight: 35500 Da (x * 35500, calculation from crystallographic data and X-ray diffraction)
Crystal structure: at 2.5 A resolution

Meyer, E.; Leonard, N.J.; Bhat, B.; Stubbe, J.; Smith, J.M. Purification and characterization of the purE, purK, and purC gene products: identification of a previously unrecognized energy requirement in the purine biosynthetic pathway (1992), Biochemistry, 31, 5022-5032.
Organisms: Escherichia coli
Substrates and products: ATP + 1-(5'-phosphoribosyl)-5-amino-4-carboxyimidazole + L-Asp -> ADP + phosphate + 1-(5'-phosphoribosyl)-5-amino-4-(N-succinocarboxamide)-imidazole; ATP + 5-amino-1-(5-phospho-D-ribosyl)imidazole-4-carboxylate + L-aspartate -> ADP + phosphate + (S)-2-[5-amino-1-(5-phospho-D-ribosyl)imidazole-4-carboxamido]succinate (ATP in form of MgATP2-)
KM: 0.036 mM for Asp; 0.04 mM for MgATP2-; 1.3 mM for 1-(5'-phosphoribosyl)-5-amino-4-carboxyimidazole
Subunits: trimer (3 * 27000, SDS-PAGE)
Molecular weight: 27000 Da (3 * 27000, SDS-PAGE); 76000 Da (ultracentrifugation)
Cloning: SAICAR synthetase is cloned into a lambdaPL expression vector to give plasmid pJS408, overexpression

Senecoff, J.F.; McKinney, E.C.; Meagher, R.B. De novo purine synthesis in Arabidopsis thaliana. II. The PUR7 gene encoding 5¦-phosphoribosyl-4-(N-succinocarboxamide)-5-aminoimidazole synthetase is expressed in rapidly dividing tissues (1996), Plant Physiol., 112, 905-917.
Organisms: Arabidopsis thaliana
Natural substrates and products: ATP + 1-(5'-phosphoribosyl)-5-amino-4-carboxyimidazole + L-Asp -> ? (catalyzes the aspartate addition at the alpha-amino group to the growing purine backbone)
Source tissue: carpel; cotyledon; floral primordium; leaf; enzyme is expressed in rapidly dividing tissues; pollen; root

Rowe, P.B.; McCairns, E.; Madsen, G.; Sauer, D.; Elliott, H. De novo purine synthesis in avian liver. Co-purification of the enzymes and properties of the pathway (1978), J. Biol. Chem., 253, 7711-7721.
Organisms: Pigeon
Substrates and products: ATP + 1-(5'-phosphoribosyl)-5-amino-4-carboxyimidazole + L-Asp -> ADP + phosphate + 1-(5'-phosphoribosyl)-5-amino-4-(N-succinocarboxamide)-imidazole
Source tissue: liver
Purification: partial

Meyer, E.; Kappock, T.J.; Osuji, C.; Stubbe, J. Evidence for the Direct Transfer of the carboxylate of N5-carboxyaminoimidazole ribonucleotide (N5-CAIR) to generate 4-carboxy-5-aminoimidazole ribonucleotide catalyzed by Escherichia coli PurE, an N5-CAIR mutase (1999), Biochemistry, 38, 3012-3018.
Organisms: Escherichia coli
Natural substrates and products: ATP + 5-amino-1-(5-phospho-D-ribosyl)imidazole-4-carboxylate + L-aspartate -> ADP + phosphate + (S)-2-[5-amino1-(5-phospho-D-ribosyl)imidazole-4-carboxamido]succinate
Names used: PurC; SAICAR synthetase

Urusova, D.V.; Antonyuk, S.V.; Grebenko, A.I.; Lamzin, V.S.; Melik-Adamyan, V.R. X-ray diffraction study of the complex of the enzyme SAICAR synthase with substrate analogs (2003), Crystallogr. Rep., 48, 763-767.
Organisms: Saccharomyces cerevisiae
Natural substrates and products: ATP + 5-amino-1-(5-phospho-D-ribosyl)imidazole-4-carboxylate + L-aspartate -> ADP + phosphate + (S)-2-[5-amino1-(5-phospho-D-ribosyl)imidazole-4-carboxamido]succinate
Crystal structure: crystals of SAICAR complexed with 5'-phosphoribosyl-5-amino-4-imidazolecarboxamide and succinic acid are grown by hanging drop vapor diffusion at room temperature, mother liquor consists of 24 mg/ml SAICAR, 1 M ammonium sulfate, 100 mM 5'-phosphoribosyl-5-amino-4-imidazolecarboxamide, 100 mM succinic acid and 50 mM Tris-HCl, pH 7.5, crystals diffract to 1.3 A
Names used: SAICAR synthase

O'Donnell, A.F.; Tiong, S.; Nash, D.; Clark, D.V. The Drosophila melanogaster ade5 gene encodes a bifunctional enzyme for two steps in the de novo purine synthesis pathway (2000), Genetics, 154, 1239-1253.
Organisms: Drosophila melanogaster
Protein: Paics (Q9I7S8)
Natural substrates and products: ATP + 5-amino-1-(5-phospho-D-ribosyl)imidazole-4-carboxylate + L-aspartate -> ADP + phosphate + (S)-2-[5-amino1-(5-phospho-D-ribosyl)imidazole-4-carboxamido]succinate
Substrates and products: ATP + 5-amino-1-(5-phospho-D-ribosyl)imidazole-4-carboxylate + L-aspartate -> ADP + phosphate + (S)-2-[5-amino-1-(5-phospho-D-ribosyl)imidazole-4-carboxamido]succinate (bifunctional enzyme having also 5-aminoimidazole ribonucleotide carboxylase, i.e. AIRc, activity)
Cloning: functional complementation of Escherichia coli purC purine auxotroph
Names used: ade5; AIRc-SAICARs

Levdikov, V.M.; Barynin, V.V.; Grebenko, A.I.; Melik-Adamyan, W.R.; Lamzin, V.S.; Wilson, K.S. The structure of SAICAR synthase: an enzyme in the de novo pathway of purine nucleotide biosynthesis (1998), Structure, 6, 363-376.
Organisms: Saccharomyces cerevisiae
Protein: ADE1 (P27616)
Natural substrates and products: ATP + 5-amino-1-(5-phospho-D-ribosyl)imidazole-4-carboxylate + L-aspartate -> ADP + phosphate + (S)-2-[5-amino1-(5-phospho-D-ribosyl)imidazole-4-carboxamido]succinate
Crystal structure: hanging drop vapor diffusion, drops contain protein at a concentration of 8-15 mg/ml in 50 mM Tris-HCl, pH 7.0, 40 mM aspartic acid and 1.0-1.25 M ammonium sulfate, crystals diffract to 1.9 A resolution
Purification: ammonium sulfate, DEAE-Sephadex, Butyl-Toyopearl
Names used: SAICAR synthase

Nelson, S.W.; Binkowski, D.J.; Honzatko, R.B.; Fromm, H.J. Mechanism of action of Escherichia coli phosphoribosylaminoimidazolesuccinocarboxamide synthetase (2005), Biochemistry, 44, 766-774.
Organisms: Escherichia coli
Substrates and products: ATP + 1-(5'-phosphoribosyl)-5-amino-4-carboxyimidazole + L-Asp -> ADP + phosphate + 1-(5'-phosphoribosyl)-5-amino-4-(N-succinocarboxamide)-imidazole (rapid equilibrium random ter-ter mechanism)
Inhibitors (-): adenosine 5'-(beta,gamma-imido)triphosphate; IMP (competitive with respect to 1-(5'-phosphoribosyl)-5-amino-4-carboxyimidazole); Maleate (competitive with respect to L-Asp)
Ki: 0.26 mM for adenosine 5'-(beta,gamma-imido)triphosphate (37°C, Kis, competitive versus ATP); 0.6 mM for adenosine 5'-(beta,gamma-imido)triphosphate (37°C, Kii, noncompetitive versus L-Asp); 0.6 mM for adenosine 5'-(beta,gamma-imido)triphosphate (37°C, Kis, noncompetitive versus 1-(5'-phosphoribosyl)-5-amino-4-carboxyimidazole); 0.7 mM for adenosine 5'-(beta,gamma-imido)triphosphate (37°C, Kis, noncompetitive versus L-Asp); 4 mM for adenosine 5'-(beta,gamma-imido)triphosphate (37°C, Kii, noncompetitive versus 1-(5'-phosphoribosyl)-5-amino-4-carboxyimidazole); 7 mM for IMP (37°C, Kis, noncompetitive versus ATP); 7 mM for IMP (37°C, Kis, noncompetitive versus L-Asp); 9 mM for IMP (37°C, Kii, noncompetitive versus ATP); 9.1 mM for IMP (37°C, Kis, competitive versus 1-(5'-phosphoribosyl)-5-amino-4-carboxyimidazole); 12 mM for Maleate (37°C, Kis, noncompetitive versus ATP); 13 mM for IMP (37°C, Kii, noncompetitive versus L-Asp); 15 mM for Maleate (37°C, Kis, competitive versus 1-(5'-phosphoribosyl)-5-amino-4-carboxyimidazole); 16 mM for Maleate (37°C, Kis, competitive versus L-Asp); 40 mM for Maleate (37°C, Kii, competitive versus 1-(5'-phosphoribosyl)-5-amino-4-carboxyimidazole); 50 mM for Maleate (37°C, Kii, noncompetitive versus ATP)
Cloning: expression in Escherichia coli
Names used: Phosphoribosylaminoimidazolesuccinocarboxamide synthetase; SAICAR synthetase

Zhang, R.; Skarina, T.; Evdokimova, E.; Edwards, A.; Savchenko, A.; Laskowski, R.; Cuff, M.E.; Joachimiak, A. Structure of SAICAR synthase from Thermotoga maritima at 2.2 A reveals an unusual covalent dimer (2006), Acta Crystallogr. Sect. F, 62, 335-339.
Organisms: Thermotoga maritima
Crystal structure: hanging-drop vapor-diffusion conditions, 2.2 A resolution crystal structure. Protein structure is described and compared with that of the ATP-SAICAR synthase complex from yeast
Names used: PurC gene product; SAICAR synthase

Urusova, D.V.; Levdikov, V.M.; Antonyuk, S.V.; Grebenko, A.I.; Lamzin, V.S.; Melik-Adamyan, V.R. X-ray diffraction study of the complex of the enzyme SAICAR synthase with the reaction product (2006), Crystallogr. Rep., 51, 824-827.
Organisms: Saccharomyces cerevisiae
Protein: ADE1 (P27616)
Crystal structure: hanging-drop vapor-diffusion method. Crystals of the complex of the enzyme SAICAR synthase with the reaction product belong to space group P2(1)2(1)2(1) containing one molecule per asymmetric unit

Ginder, N.D.; Binkowski, D.J.; Fromm, H.J.; Honzatko, R.B. Nucleotide complexes of Escherichia coli phosphoribosylaminoimidazole succinocarboxamide synthetase (2006), J. Biol. Chem., 281, 20680-20688.
Organisms: Escherichia coli
Protein: purC (P0A7D7)
Substrates and products: ATP + 5-amino-1-(5-phospho-D-ribosyl)imidazole-4-carboxylate + L-aspartate -> ADP + phosphate + (S)-2-[5-amino-1-(5-phospho-D-ribosyl)imidazole-4-carboxamido]succinate
Crystal structure: hanging-drop vapor diffusion, crystal structures of the ADP and the ADP/4-carboxy-5-aminoimidazole ribonucleotide complexes of SAICAR synthetase. ADP and 4-carboxy-5-aminoimidazole ribonucleotide bind to the active site in association with three Mg2+, two of which coordinate the same oxygen atom of the 4-carboxyl group of CAIR, whereas, the third coordinates the alpha- and beta-phosphoryl groups of ADP. The polypeptide fold for residues 204-221 of the Escherichia coli structure differs significantly from those of the ligand-free SAICAR synthetase from Thermatoga maritima and the adenine nucleotide complexes of the synthetase from Saccharomyces cerevisiae
Names used: phosphoribosylaminoimidazole succinocarboxamide synthetase

Li, S.; Tong, Y.; Xie, X.; Wang, Q.; Zhou, H.; Han, Y.; Zhang, Z.; Gao, W.; Li, S.; Zhang, X.C.; Bi, R. Octameric structure of the human bifunctional enzyme PAICS in purine biosynthesis (2007), J. Mol. Biol., 366, 1603-1614.
Organisms: Homo sapiens
Natural substrates and products: ATP + 5-amino-1-(5-phospho-D-ribosyl)imidazole-4-carboxylate + L-aspartate -> ADP + phosphate + (S)-2-[5-amino-1-(5-phospho-D-ribosyl)imidazole-4-carboxamido]succinate (phosphoribosylaminoimidazole succinocarboxamide synthetase (PAICS) is an important bifunctional enzyme in de novo purine biosynthesis in vertebrate with both 5-aminoimidazole ribonucleotide carboxylase (AIRc) and 4-(N-succinylcarboxamide)-5-aminoimidazole ribonucleotide synthetase (SAICARs) activities)
Subunits: octamer (the 2.8 A resolution structure reveals that eight PAICS subunits, each composed of distinct AIRc and SAICARs domains, assemble a compact homo-octamer with an octameric-carboxylase core and four symmetric periphery dimers formed by synthetase domains)
Crystal structure: the 2.8 A resolution structure reveals that eight PAICS subunits, each composed of distinct AIRc and SAICARs domains, assemble a compact homo-octamer with an octameric-carboxylase core and four symmetric periphery dimers formed by synthetase domains
Application: medicine (phosphoribosylaminoimidazole succinocarboxamide synthetase (PAICS) is an important bifunctional enzyme in de novo purine biosynthesis in vertebrate with both 5-aminoimidazole ribonucleotide carboxylase (AIRc) and 4-(N-succinylcarboxamide)-5-aminoimidazole ribonucleotide synthetase (SAICARs) activities. It is an attractive target for rational anticancer drug design, since rapidly dividing cancer cells rely heavily on the purine de novo pathway for synthesis of adenine and guanine, whereas normal cells favor the salvage pathway)
Names used: PAICS (bifunctional enzyme with both 5-aminoimidazole ribonucleotide carboxylase (AIRc) and 4-(N-succinylcarboxamide)5-aminoimidazole ribonucleotide synthetase (SAICARs) activities); phosphoribosylaminoimidazole succinocarboxamide synthetase (bifunctional enzyme with both 5-aminoimidazole ribonucleotide carboxylase (AIRc) and 4-(N-succinylcarboxamide)-5-aminoimidazole ribonucleotide synthetase (SAICARs) activities)

Zhang, Y.; Morar, M.; Ealick, S.E. Structural biology of the purine biosynthetic pathway (2008), Cell. Mol. Life Sci., 65, 3699-3724.
Organisms: Escherichia coli, Thermotoga maritima, Homo sapiens, Saccharomyces cerevisiae
Protein: gene purC [Escherichia coli, Thermotoga maritima]; gene purCE [Homo sapiens]; ADE1 (P27616) (gene purC) [Saccharomyces cerevisiae]
Natural substrates and products: ATP + 5-amino-1-(5-phospho-D-ribosyl)imidazole-4-carboxylate + L-aspartate -> ADP + phosphate + (S)-2-[5-amino-1-(5-phospho-D-ribosyl)imidazole-4-carboxamido]succinate (PurCE performs the sixth and seventh of ten steps in the purine biosynthesis, pathway overview) [Homo sapiens]; ATP + 5-amino-1-(5-phospho-D-ribosyl)imidazole-4-carboxylate + L-aspartate -> ADP + phosphate + (S)-2-[5-amino-1-(5-phospho-D-ribosyl)imidazole-4-carboxamido]succinate (seventh of ten steps in the purine biosynthesis, ligation of the carboxylate group of CAIR to the amino group of aspartate, pathway overview) [Escherichia coli]; ATP + 5-amino-1-(5-phospho-D-ribosyl)imidazole-4-carboxylate + L-aspartate -> ADP + phosphate + (S)-2-[5-amino-1-(5-phospho-D-ribosyl)imidazole-4-carboxamido]succinate (seventh of ten steps in the purine biosynthesis, pathway overview) [Thermotoga maritima, Saccharomyces cerevisiae]
Substrates and products: ATP + 5-amino-1-(5-phospho-D-ribosyl)imidazole-4-carboxylate + L-aspartate -> ADP + phosphate + (S)-2-[5-amino-1-(5-phospho-D-ribosyl)imidazole-4-carboxamido]succinate (product: i.e. N-succinocarboxamide-5-aminoimidazole ribonucleotide or SAICAR) [Homo sapiens, Thermotoga maritima, Saccharomyces cerevisiae]; ATP + 5-amino-1-(5-phospho-D-ribosyl)imidazole-4-carboxylate + L-aspartate -> ADP + phosphate + (S)-2-[5-amino-1-(5-phospho-D-ribosyl)imidazole-4-carboxamido]succinate (ligation of the carboxylate group of CAIR to the amino group of aspartate; product: i.e. N-succinocarboxamide-5-aminoimidazole ribonucleotide or SAICAR) [Escherichia coli]; in higher organisms PurC and PurE are fused to form a bifunctional enzyme, overview, active site structure, overview [Homo sapiens]; in lower organisms PurC and PurE are not fused as in higher organisms, active site structure, overview [Escherichia coli, Thermotoga maritima, Saccharomyces cerevisiae]
Cofactors: ATP [Escherichia coli, Homo sapiens, Thermotoga maritima, Saccharomyces cerevisiae]
Metals and ions: Mg2+ [Escherichia coli, Homo sapiens, Thermotoga maritima, Saccharomyces cerevisiae]
Subunits: dimer (structure overview) [Thermotoga maritima]; dimer (structure overview, PDB ID 2GQS) [Escherichia coli]; monomer (structure overview) [Saccharomyces cerevisiae]; octamer (4 dimers of PurC around a core of octameric PurE, the PurC dimers do not contact each other, structure overview, PDB ID 2H31) [Homo sapiens]
Names used: the enzyme is a member of the ATP-grasp superfamily [Escherichia coli, Homo sapiens, Thermotoga maritima, Saccharomyces cerevisiae]; PurC [Escherichia coli, Thermotoga maritima, Saccharomyces cerevisiae]; PurCE [Homo sapiens]; SAICAR synthase [Escherichia coli, Homo sapiens, Thermotoga maritima, Saccharomyces cerevisiae]

Manjunath, K.; Jeyakanthan, J.; Nakagawa, N.; Shinkai, A.; Yoshimura, M.; Kuramitsu, S.; Yokoyama, S.; Sekar, K. Cloning, expression, purification, crystallization and preliminary X-ray crystallographic study of the putative SAICAR synthetase (PH0239) from Pyrococcus horikoshii OT3 (2010), Acta Crystallogr. Sect. F, 66, 180-183.
Organisms: Pyrococcus horikoshii OT3
Protein: purC (O57978)
Crystal structure: space group P31, presence of a hexamer in the asymmetric unit
Cloning: expression in Escherichia coli

Ng, A.; Uribe, R.A.; Yieh, L.; Nuckels, R.; Gross, J.M. Zebrafish mutations in gart and paics identify crucial roles for de novo purine synthesis in vertebrate pigmentation and ocular development (2009), Development, 136, 2601-2611.
Organisms: Danio rerio
Protein: bifunctional enzyme with phosphoribosylaminoimidazole carboxylase and phosphoribosylaminoimidazole succinocarboxamide synthetase activities
Function: physiological function (Zygotic paics mutants have pigmentation defects in which xanthophore and iridophore pigmentation is almost completely absent, and melanin-derived pigmentation is significantly decreased, even though pigment cells are present in normal amounts and distributions. Zygotic paics mutants are also microphthalmic, resulting from defects in cell cycle exit of proliferative retinoblasts within the developing eye. Maternal-zygotic and maternal-effect mutants demonstrate a crucial requirement for maternally derived paics, these mutants show more severe developmental defects than their zygotic counterparts)

Cheng, X.; Lu, G.; Qi, J.; Cheng, H.; Gao, F.; Wang, J.; Yan, J. Cloning, expression, purification, crystallization and preliminary X-ray diffraction analysis of SAICAR synthase from Streptococcus suis serotype 2 (2010), Acta Crystallogr. Sect. F, 66, 909-912.
Organisms: Streptococcus suis
Subunits: x * 26600, calculated
Molecular weight: 26600 Da (x * 26600, calculated)
Crystal structure: to 2.8 A resolution, space group P2
Cloning: expression in Escherichia coli
Purification: recombinant protein

Manjunath, K.; Kanaujia, S.P.; Kanagaraj, S.; Jeyakanthan, J.; Sekar, K. Structure of SAICAR synthetase from Pyrococcus horikoshii OT3: insights into thermal stability (2013), Int. J. Biol. Macromol., 53, 7-19.
Organisms: Pyrococcus horikoshii, Pyrococcus horikoshii OT-3
Protein: purC (O57978) [Pyrococcus horikoshii, Pyrococcus horikoshii OT-3]
Function: physiological function (the enzyme is involved in the de novo purine biosynthesis pathway) [Pyrococcus horikoshii]
Names used: PH0239 protein [Pyrococcus horikoshii]; phosphoribosylaminoimidazole-succinocarboxamide synthetase [Pyrococcus horikoshii]; PurC [Pyrococcus horikoshii]; SAICAR synthetase [Pyrococcus horikoshii]

Manjunath, K.; Sekar, K. Molecular dynamics perspective on the protein thermal stability: a case study using SAICAR synthetase (2013), J. Chem. Inf. Model., 53, 2448-2461.
Organisms: Ehrlichia chaffeensis, Escherichia coli, Geobacillus kaustophilus, Methanocaldococcus jannaschii, Methanocaldococcus jannaschii DSM 2661, Pyrococcus horikoshii, Pyrococcus horikoshii DSM 12428
Protein: purC (Q58987) [Methanocaldococcus jannaschii, Methanocaldococcus jannaschii DSM 2661]; purC (O57978) [Pyrococcus horikoshii, Pyrococcus horikoshii DSM 12428]
Natural substrates and products: ATP + 5-amino-1-(5-phospho-D-ribosyl)imidazole-4-carboxylate + L-aspartate -> ADP + phosphate + (S)-2-[5-amino-1-(5-phospho-D-ribosyl)imidazole-4-carboxamido]succinate [Escherichia coli, Ehrlichia chaffeensis, Geobacillus kaustophilus, Pyrococcus horikoshii, Methanocaldococcus jannaschii, Pyrococcus horikoshii DSM 12428, Methanocaldococcus jannaschii DSM 2661]
Cofactors: ATP [Escherichia coli, Ehrlichia chaffeensis, Geobacillus kaustophilus]
Function: structure-activity molecular dynamics and simulation using the enzyme crystal structure, modeling, overview [Escherichia coli, Ehrlichia chaffeensis, Geobacillus kaustophilus]
Subunits: dimer [Escherichia coli, Ehrlichia chaffeensis, Geobacillus kaustophilus, Pyrococcus horikoshii, Methanocaldococcus jannaschii]
Thermal stability: 27-100°C, structure-thermostability molecular dynamics and simulation using the enzyme crystal structure, modeling, overview [Escherichia coli, Ehrlichia chaffeensis, Geobacillus kaustophilus]; delineation of the mesophilic (Escherichia coli, Ehrlichia chaffeensis), thermophilic (Geobacillus kaustophilus), and hyperthermophilic (Methanocaldococcus jannaschii, Pyrococcus horikoshii) proteins on the basis of their thermal stability by studying their dynamic aspects at 27°C and 60°C using molecular dynamics [Pyrococcus horikoshii, Methanocaldococcus jannaschii]
Names used: MjSS [Methanocaldococcus jannaschii]; PhSS [Pyrococcus horikoshii]; SAICAR synthetase [Escherichia coli, Ehrlichia chaffeensis, Geobacillus kaustophilus, Pyrococcus horikoshii, Methanocaldococcus jannaschii]

Taschner, M.; Basquin, J.; Benda, C.; Lorentzen, E. Crystal structure of the invertebrate bifunctional purine biosynthesis enzyme PAICS at 2.8 A resolution (2013), Proteins, 81, 1473-1478.
Organisms: Trichoplusia ni
Natural substrates and products: ATP + 5-amino-1-(5-phospho-D-ribosyl)imidazole-4-carboxylate + L-aspartate -> ADP + phosphate + (S)-2-[5-amino-1-(5-phospho-D-ribosyl)imidazole-4-carboxamido]succinate
Cofactors: ATP
Function: bifunctional enzyme complex, termed PAICS, harboring 5-aminoimidazole ribonucleotide carboxylase and 4-(N-succinylcarboxamide)-5-aminoimidazole ribonucleotide synthetase activities, the SAICAR active sites is located in the N-terminal domain of PAICS, structure modeling, overview. In addition to the basic loop responsible for phosphate-binding, the adenine-ribose moiety of the nucleotide sits in a largely hydrophobic pocket sandwiched between beta1-strands of the SAICAR domain
Subunits: structure modeling, overview; oligomer (x * 50000, SDS-PAGE)
Molecular weight: 50000 Da (x * 50000, SDS-PAGE); 360000 Da (gel filtration)
Crystal structure: purified enzyme in 150 mM NaCl, 1 mM DTT, 10 mM HEPES-KOH, pH 7.5, is mixed with 50 mM Tris pH 8.0, 2M ammonium sulfate and 1% PEG400, X-ray diffraction structure determination and analysis at 2.8 A resolution, modeling
Cloning: recombinant expression of His-tagged enzyme in insect HighFive cells
Purification: recombinant His-tagged enzyme from insect HighFive cells by nickel affinity and anion exchange chromatography, followed by gel filtration
Names used: 4-(N-succinylcarboxamide)-5-aminoimidazole ribonucleotide synthetase; PAICS; SAICAR synthase

Manjunath, K.; Jeyakanthan, J.; Sekar, K. Catalytic pathway, substrate binding and stability in SAICAR synthetase: A structure and molecular dynamics study (2015), J. Struct. Biol., 191, 22-31.
Organisms: Pyrococcus horikoshii, Pyrococcus horikoshii OT-3
Protein: purC (O57978) [Pyrococcus horikoshii, Pyrococcus horikoshii OT-3]
Crystal structure: co-crystallization of SAICAR synthetase from Pyrococcus horikoshii with substrates and other nucleotides produces eight ligand bound structures, five in C2221 and three in H3 space groups. These ligand bound complexes have minor structural deviations compared to their corresponding apo structures. In most of the structures the hydrolyzed product of the nucleotide triphosphates are bound to the enzyme [Pyrococcus horikoshii]
Cloning: overexpression in Escherichia coli [Pyrococcus horikoshii]
Names used: PH0239 (locus name) [Pyrococcus horikoshii]; SAICAR synthetase [Pyrococcus horikoshii]

Wolf, N.M.; Abad-Zapatero, C.; Johnson, M.E.; Fung, L.W. Structures of SAICAR synthetase (PurC) from Streptococcus pneumoniae with ADP, Mg2+, AIR and Asp (2014), Acta Crystallogr. Sect. D, 70, 841-850 .
Organisms: Streptococcus pneumoniae, Streptococcus pneumoniae ATCC 33400
Natural substrates and products: ATP + 5-amino-1-(5-phospho-D-ribosyl)imidazole-4-carboxylate + L-aspartate -> ADP + phosphate + (S)-2-[5-amino-1-(5-phospho-D-ribosyl)imidazole-4-carboxamido]succinate [Streptococcus pneumoniae, Streptococcus pneumoniae ATCC 33400]
Cofactors: ATP [Streptococcus pneumoniae]
Metals and ions: Mg2+ (required) [Streptococcus pneumoniae]
Function: metabolism (the seventh step of the de novo purine-biosynthesis pathway converts carboxyaminoimidazoleribonucleotide (CAIR) and L-aspartic acid (Asp) to 4-(N-succino)-5-aminoimidazole-4-carboxamide ribonucleotide (SAICAR) in the presence of adenosine 5'-triphosphate (ATP) using the enzyme PurC) [Streptococcus pneumoniae]; modeling of two structures for the active site with all of the essential ligands (ATP, Mg2+, Asp and CAIR) and of a relay mechanism for the formation of the product (S)-2-[5-amino-1-(5-phospho-D-ribosyl)imidazole-4-carboxamido]succinate (SAICAR), active site structure analysis, overview [Streptococcus pneumoniae]; physiological function (enzyme PurC is conditionally essential for bacterial replication) [Streptococcus pneumoniae]
Crystal structure: purified recombinant His-tagged enzyme complexed with ADP or ADP, L-Asp and 5-amino-1-(5-phospho-D-ribosyl)imidazole-4-carboxylate, hanging drop vapour diffusion method, mixing of 0.002 ml of 0.25 mM protein in 15 mM Tris, pH 8.0, 25 mM KCl, 55 mM MgCl2, 5 mM EDTA, and 5 mM DTT, with 0.002 ml of reservoir solution containing 0.16 M sodium acetate, pH 4.5, 36-40% w/v PEG 200, plus mM ADP, 1 mM CAIR, and 4 mM Asp or plus 10 mM ADP, X-ray diffraction structure determination and analysis at 2.3-2.69 A resolution, modeling, molecular replacement using the Escherichia coli enzyme structure, PDB ID 2gqr, as search model [Streptococcus pneumoniae]
Cloning: gene purC, recombinant expression of N-terminally His-tagged enzyme in Escherichia coli strain BL21-Gold [Streptococcus pneumoniae]
Purification: recombinant His-tagged enzyme from Escherichia coli strain BL21-Gold by nickel affinity chromatography and gel filtration [Streptococcus pneumoniae]
Names used: PurC [Streptococcus pneumoniae]; SAICAR synthetase [Streptococcus pneumoniae]; spPurC [Streptococcus pneumoniae]